Regulator: KDM5D
Type: protein
Organism: Homo sapiens
Identifier: Q9BY66
Protein name: Lysine-specific demethylase 5D

Targets:
- KDM5D up-regulates the activity of H3-3A by demethylation at Lys5. PMID 30246379
- KDM5D up-regulates the activity of H3-4 by demethylation at Lys5. PMID 30246379
- KDM5D up-regulates the activity of H3C1 by demethylation at Lys5. PMID 30246379
- KDM5D up-regulates the activity of Histone H3 (protein family) by demethylation. PMID 30246379